Organism: Homo sapiens
Source: PhosphoSitePlus disease-associated sites

Proteins with increased modification (2):
- SP4 (Sp4 transcription factor): S770-p increased (in BD cerebellum postmortem, in cerebellum schizophrenia postmortem); PMID 26049820
- GSK3B (glycogen synthase kinase 3 beta): S9-p increased; PMID 16806104

Disease: bipolar disprder
